3-Oxohexanoyl-CoA (cpd03123) in ModelSEED biochemistry

formula C27H40N7O18P3S, charge -4, mass 876.0; SMILES CCCC(=O)CC(=O)SCCNC(=O)CCNC(=O)[C@H](O)C(C)(C)COP(=O)([O-])OP(=O)([O-])OC[C@H]1O[C@@H](n2cnc3c(N)ncnc32)[C@H](O)[C@@H]1OP(=O)([O-])[O-]; InChIKey NFOYYXQAVVYWKV-HDRQGHTBSA-J

Synonyms: 3-Ketohexanoyl-CoA; 3-ketohexanoyl-CoA; K-hexanoyl-CoA; K-hexanoyl-CoA (4-); beta-hexanoyl-CoA; ketohexanoyl-CoA; ketohexanoyl-CoA (4-); ketohexanoyl-coenzyme-A

KEGG C05269; MetaCyc K-HEXANOYL-COA; ChEBI 62418; BiGG 3ohcoa

Formed in:
- Acetyl-CoA + Butyryl-CoA <=> CoA + 3-Oxohexanoyl-CoA (rxn00874, EC 2.3.1.16, 2.3.1.9)
- NAD + (S)-Hydroxyhexanoyl-CoA <=> NADH + H+ + 3-Oxohexanoyl-CoA (rxn03249, EC 1.1.1.211, 1.1.1.35)
- NAD + 3-hydroxyhexanoyl-CoA <=> NADH + H+ + 3-Oxohexanoyl-CoA (rxn12971)
- 3-Oxohexanoyl-CoA [inside] <=> 3-Oxohexanoyl-CoA [outside] (rxn32618)
- NAD + (3R)-3-hydroxyhexanoyl-CoA <=> NADH + H+ + 3-Oxohexanoyl-CoA (rxn52160)
Consumed in:
- NADPH + H+ + 3-Oxohexanoyl-CoA <=> NADP + (R)-Hydroxyhexanoyl-CoA (rxn12770, EC 1.1.1.36)